Regulon: Fur regulon
Species: Desulfovibrio magneticus RS-1
Database: RegPrecise 3
Biological process: Iron homeostasis
Effector: Iron ion, (Fe2+)
Regulator family: FUR
Regulator locus tag: DMR_43000
Regulog: Fur - Desulfovibrionales
Regulator type: Transcription factor
Regulation mode: repressor
Size: 19 genes in 12 operons
Method: comparative genomics reconstruction; positions are relative to the first gene's start codon

Regulated operons:
- DMR_04510-DMR_04500-DMR_04490. Site: ATGAAATTGATTATCGC at -35 (score 4.9). Genes: DMR_04510: putative ABC transporter ATP-binding protein; DMR_04500: hypothetical membrane protein; DMR_04490: hypothetical membrane protein.
- fld. Sites: TTGACACTGAAAATCAT at -92 (score 4.9); CTGAAAATCATTTTCAT at -86 (score 5.4). Genes: fld (DMR_03500): Flavodoxin, iron-repressed.
- feoA-feoA. Site: TTGACAATCATTCTCAT at -50 (score 5.2). Genes: feoA (DMR_19550): ferrous iron transporter component feoA; feoA (DMR_19560): Ferrous iron transport protein A.
- DMR_44300-DMR_44310. Site: ATGATTTTGAATGTCAT at -108 (score 5.2). Genes: DMR_44300: hypothetical protein; DMR_44310: lipoprotein, putative.
- DMR_40240. Sites: ATGAGTCTGAAATTCAA at 0 (score 4.7); CTGAAATTCAAGTTCAT at 6 (score 5.1). Genes: DMR_40240: methyl-accepting chemotaxis protein.
- DMR_26840. Sites: ATGAAAATGATACTCAG at -92 (score 4.8); ATGATACTCAGAATCAT at -86 (score 4.6). Genes: DMR_26840: hypothetical membrane protein.
- DMR_12770. Sites: TTGAAATTGAGATTCAA at -165 (score 5.4); TTGAGATTCAATGTCAA at -159 (score 5.2). Genes: DMR_12770: putative small multidrug resistance protein.
- feoA-feoB. Sites: TTGACATTGATATTGAG at -182 (score 4.7); TTGATATTGAGTATCAT at -176 (score 5.4). Genes: feoA (DMR_11980): ferrous iron transport protein A; feoB (DMR_11990): ferrous iron transport protein B.
- DMR_07790-DMR_07780. Sites: TTGACATTGATTTTCAT at -98 (score 5.8); TTGATTTTCATTATCGC at -92 (score 4.8). Genes: DMR_07790: hypothetical protein; DMR_07780: hypothetical protein.
- DMR_06220. Sites: GTGGTATTGATTTTCAT at -77 (score 4.9); TTGATTTTCATTTTCAA at -71 (score 5.7). Genes: DMR_06220: hypothetical protein.
- DMR_03560. Sites: TTGACAATGATTTTCAA at -69 (score 5.6); ATGATTTTCAATTTCGC at -63 (score 4.8). Genes: DMR_03560: hypothetical protein.
- DMR_16660-DMR_16670. Site: ATGAAAATGCTTTTCGT at 12 (score 4.5). Genes: DMR_16660: hypothetical protein; DMR_16670: hypothetical protein.
